Disease: CHAND syndrome
KEGG disease H02903
Category: Congenital malformation

CHAND syndrome is a rare autosomal recessive ectodermal dysplasia characterized by the triad of ankyloblepharon, sparse and curly hair, and hypoplastic nails. It has been reported that mutations in RIPK4 cause this syndrome. RIPK4, a member of the receptor-interacting protein kinase family, plays a role in the homeostasis of proliferation and differentiation of epidermal keratinocytes.

## Genes
* RIPK4 (receptor interacting serine/threonine kinase 4)

## Classification
* Human diseases in ICD-11 classification > 20 Developmental anomalies > Multiple developmental anomalies or syndromes > LD27  Syndromes with skin or mucosal anomalies as a major feature

## Cross-references
* ICD-11: LD27.0Y
* MeSH: C538074
* OMIM: 214350

## References
* Busa T et al. Confirmation that RIPK4 mutations cause not only Bartsocas-Papas syndrome but also CHAND syndrome. Am J Med Genet A 173:3114-3117 (2017) doi:10.1002/ajmg.a.38475
* Gollasch B et al. Identification of a novel mutation in RIPK4 in a kindred with phenotypic features of Bartsocas-Papas and CHAND syndromes. Am J Med Genet A 167A:2555-62 (2015) doi:10.1002/ajmg.a.37233
